2410001C21Rik: innate immunity interactions
Curated in InnateDB. Organism: Mus musculus.

- Complex of 291 interactors (physical association; G3bp1 rna, Mug1 rna, Sepsecs rna, Kif24 rna, Rtn3 rna, Tmem210 rna, Bpifb5 rna, Bcas1 rna, Mamld1 rna, 4933411K16Rik rna, Mfge8 rna, Tead3 rna, Cope rna, P4htm rna, Dnttip1 rna, Rab11fip2 rna, Dnajc10 rna, Src rna, Fbxo28 rna, Fstl4 rna, Mrpl15 rna, Zc3h10 rna, Mob3b rna, Mt4 rna, Bdkrb1 rna, Hmox1 rna, 6030452D12Rik rna, Ubr3 rna, Ikbke rna, Ctnna1 rna, Dcaf7 rna, Kndc1 rna, Camk1g rna, Dcaf5 rna, Hira rna, Ranbp2 rna, Kpnb1 rna, Mink1 rna, BC025446 rna, 1700019G17Rik rna, Ddx17 rna, Taar9 rna, Pgf rna, Mapk8ip2 rna, Rps2 rna, Slc25a4 rna, Chid1 rna, Slc25a1 rna, Pycrl rna, Tmprss3 rna, Gm6460 rna, Draxin rna, Tnxb rna, Fus rna, Rangap1 rna, Stk17b rna, Gtpbp6 rna, Fgfr4 rna, Miox rna, 2310061C15Rik rna, Tnrc6c rna, Nlrc5 rna, Epn1 rna, Dlst rna, Neu1 rna, Asb13 rna, Rere rna, Luc7l2 rna, Srsf1 rna, Ccnc rna, Ebf4 rna, Chd4 rna, Mknk2 rna, Hadh rna, Scarf2 rna, 2310036O22Rik rna, Acsf2 rna, Cxcr4 rna, Ddi2 rna, Mtch2 rna, Zfp692 rna, Ifngr2 rna, March6 rna, Rundc3a rna, Snhg3 rna, Kpna2 rna, Sox15 rna, BC005537 rna, Hdac10 rna, Pcsk7 rna, Npm3 rna, Pfkl rna, Gabarap rna, Serpina10 rna, Ddx51 rna, Sdk2 rna, Csnk1g2 rna, Pi4ka rna, Rnf115 rna, Sumo3 rna, Gnpat rna, Masp2 rna, Tbrg4 rna, Vamp2 rna, Sdf2l1 rna, Alg9 rna, Cth rna, Parvg rna, Tssk5 rna, Sh3rf1 rna, Zranb2 rna, Sec24c rna, Recql5 rna, Psmd6 rna, Parl rna, Rsl24d1 rna, Rnf5 rna, Mdn1 rna, Rab4b rna, Rexo1 rna, Thumpd3 rna, Atp13a2 rna, Pou2af1 rna, Timm23 rna, Chd3 rna, Tmbim6 rna, Ifrd2 rna, Srsf5 rna, Gnas rna, Smg5 rna, Hnrnpab rna, Mal rna, Pex19 rna, Srpr rna, Rnf4 rna, Olfr1163 rna, Traf2 rna, Bap1 rna, Aspa rna, Shisa5 rna, Acaca rna, Ddx50 rna, Olfr684 rna, Rbx1 rna, Coq6 rna, Dtnb rna, Eif4g1 rna, Morc2a rna, Opn5 rna, Anapc2 rna, Lrrc33 rna, Rabggtb rna, Pdia6 rna, Tcf3 rna, Glt8d1 rna, Wdr61 rna, Inhbb rna, Adnp2 rna, Ilf3 rna, Ubp1 rna, Ranbp3 rna, R3hdm1 rna, Mcm7 rna, Xrn2 rna, Hiat1 rna, Mcm4 rna, Pa2g4 rna, P2rx4 rna, Dand5 rna, Slc29a1 rna, Elovl1 rna, Ccna2 rna, Rbm38 rna, Dtymk rna, Appbp2 rna, ORF61 rna, Mef2d rna, Mkrn1 rna, Tkt rna, Ddx49 rna, Dgkz rna, Amy1 rna, Nat10 rna, Ankzf1 rna, Cabin1 rna, Ptp4a2 rna, Lactb2 rna, Pml rna, Imp3 rna, Polr2d rna, Bst2 rna, Emd rna, 2010204K13Rik rna, D4Wsu53e rna, Lrrc71 rna, Rcl1 rna, Arhgap23 rna, Ahcy rna, Bhlhe40 rna, Cyb5r1 rna, Bag3 rna, Ivns1abp rna, Lphn1 rna, Ak2 rna, Spcs3 rna, Tug1 rna, Nedd8 rna, B4galt1 rna, Pitpnm2 rna, 2410001C21Rik rna, Actc1 rna, Rasal1 rna, Rnf123 rna, TDPOZ1 rna, 1300001I01Rik rna, Xrcc6bp1 rna, Rer1 rna, Cyb5b rna, Pcnp rna, Stmn1 rna, Nup62 rna, Gna11 rna, Ncapd2 rna, Dpp7 rna, Vipas39 rna, Arfgap1 rna, Cd72 rna, Mll2 rna, Klhdc2 rna, Mll3 rna, Rmnd1 rna, 2810008D09Rik rna, Wdr77 rna, Slc35c2 rna, Tlk2 rna, Pdcd6 rna, Irf3 rna, Rgl2 rna, Rrnad1 rna, Clk1 rna, BC005624 rna, Zcchc17 rna, Fermt3 rna, Dync1li1 rna, Ing4 rna, Ace rna, Mettl22 rna, Tef rna, Dnaja3 rna, Pafah1b3 rna, Pdcd11 rna, Atp2a1 rna, Sall1 rna, Ctsa rna, Atg4d rna, Rbm6 rna, Slc25a12 rna, Psmb7 rna, Dctn2 rna, Ino80 rna, Chtop rna, Fbxl3 rna, Bmi1 rna, Csnk1d rna, Arl1 rna, Clcn4-2 rna, Tuba3a rna, Oxct1 rna, Trim25 rna, Tbc1d23 rna, Pnp rna, Mbtd1 rna, Trim11 rna, Akt3 rna, Kif1c rna, Prpsap1 rna, Smap2 rna, Larp1 rna, Olfr456 rna, Supt4h1 rna, Spata2 rna, Uhrf1bp1l rna, Sae1 rna). rna immunoprecipitation, B cell, spleen, PMID 23553835